Pathway: L-histidine biosynthesis
Organism: Vibrio campbellii (strain ATCC BAA-1116)

Class: Amino-acid biosynthesis

Sub-pathway: L-histidine from 5-phospho-alpha-D-ribose 1-diphosphate
Step 1 of 9: ATP phosphoribosyltransferase, gene hisG (VIBHAR_01830), UniProt A7MX14, EC 2.4.2.17
  1-(5-phospho-beta-D-ribosyl)-ATP + diphosphate = 5-phospho-alpha-D-ribose 1-diphosphate + ATP [RHEA:18473]
  Cofactors: Mg(2+)
  Regulation: Feedback inhibited by histidine.
  Location: Cytoplasm
  Function: Catalyzes the condensation of ATP and 5-phosphoribose 1-diphosphate to form N'-(5'-phosphoribosyl)-ATP (PR-ATP). Has a crucial role in the pathway because the rate of histidine biosynthesis seems to be controlled primarily by regulation of HisG enzymatic activity.
  Evidence for the pathway: by sequence model
Step 4 of 9: 1-(5-phosphoribosyl)-5-[(5-phosphoribosylamino)methylideneamino] imidazole-4-carboxamide isomerase, gene hisA (VIBHAR_01835), UniProt A7MX07, EC 5.3.1.16
  1-(5-phospho-beta-D-ribosyl)-5-[(5-phospho-beta-D-ribosylamino)methylideneamino]imidazole-4-carboxamide = 5-[(5-phospho-1-deoxy-D-ribulos-1-ylimino)methylamino]-1-(5-phospho-beta-D-ribosyl)imidazole-4-carboxamide [RHEA:15469]
  Location: Cytoplasm
  Evidence for the pathway: by sequence model
Step 5 of 9: Imidazole glycerol phosphate synthase subunit HisF, gene hisF (VIBHAR_01836), UniProt A7MX10, EC 4.3.2.10
  5-[(5-phospho-1-deoxy-D-ribulos-1-ylimino)methylamino]-1-(5-phospho-beta-D-ribosyl)imidazole-4-carboxamide + L-glutamine = D-erythro-1-(imidazol-4-yl)glycerol 3-phosphate + 5-amino-1-(5-phospho-beta-D-ribosyl)imidazole-4-carboxamide + L-glutamate + H(+) [RHEA:24793]
  Location: Cytoplasm
  Function: IGPS catalyzes the conversion of PRFAR and glutamine to IGP, AICAR and glutamate. The HisF subunit catalyzes the cyclization activity that produces IGP and AICAR from PRFAR using the ammonia provided by the HisH subunit.
  Evidence for the pathway: by sequence model
Step 7 of 9: Histidinol-phosphate aminotransferase, gene hisC (VIBHAR_01832), UniProt A7MX17, EC 2.6.1.9
  L-histidinol phosphate + 2-oxoglutarate = 3-(imidazol-4-yl)-2-oxopropyl phosphate + L-glutamate [RHEA:23744]
  Cofactors: pyridoxal 5'-phosphate
  Evidence for the pathway: by sequence model
